LINC01565 (Homo sapiens): relations recorded in Comparative Toxicogenomics Database

LINC01565 is affected by Resveratrol [PMID 23557933]; benzo[a]pyrene [PMID 27901495]; valproic acid [PMID 29154799].